Pathway: 1,4-dihydroxy-2-naphthoate biosynthesis
Organism: Haemophilus influenzae (strain PittEE)

Class: Quinol/quinone metabolism

Sub-pathway: 1,4-dihydroxy-2-naphthoate from chorismate
Step 2 of 7: 2-succinyl-5-enolpyruvyl-6-hydroxy-3-cyclohexene-1-carboxylate synthase, gene menD (CGSHiEE_01640), UniProt A5UAK7, EC 2.2.1.9
  isochorismate + 2-oxoglutarate + H(+) = 5-enolpyruvoyl-6-hydroxy-2-succinyl-cyclohex-3-ene-1-carboxylate + CO2 [RHEA:25593]
  Cofactors: Mg(2+), Mn(2+), thiamine diphosphate
  Evidence for the pathway: by sequence model
